CCL2 (Homo sapiens): relations recorded in Comparative Toxicogenomics Database (part 1 of 2)
Pathway Commons computed the links between genes from records about chemicals. Many just mean that two genes share a chemical or a treatment in the cited papers.

CCL2 catalyses a step that precedes the step catalysed by PTH [PMID 10984371, 15891005]; VDR [PMID 10984371, 15883634, 16048257].
CCL2 changes the state of ALG2 [PMID 10984371, 16771778, 18997320]; ALOX5 [PMID 7577949, 10984371, 16771778]; ALPP [PMID 10984371, 16771778, 16815919]; ANXA5 [PMID 10984371, 11578147, 16076491, 16771778]; AOC1 [PMID 10984371, 12072962, 16771778]; BID [PMID 10984371, 16771778, 19284563]; CALM1 [PMID 10984371, 15381065, 15628869, 16771778]; CAPN1 [PMID 10984371, 16771778, 31398423]; CASR [PMID 10984371, 16771778]; CDK5R1 [PMID 10984371, 16771778, 18242949]; CP [PMID 10984371, 16771778, 17242517]; ENPP2 [PMID 26072274]; F8 [PMID 10984371, 11513607, 16771778]; GABBR1 [PMID 10984371, 15627515, 16771778]; GABBR2 [PMID 10984371, 15627515, 16771778]; GAST [PMID 9277405, 10984371, 16771778]; IL1B [PMID 10984371, 16771778, 21320518]; IL2 [PMID 10984371, 16771778, 21320518]; ITGB1BP2 [PMID 10984371, 16771778, 23184943]; ITIH1 [PMID 10984371, 16768462, 16771778]; ITIH2 [PMID 10984371, 16768462, 16771778]; MARCO [PMID 10984371, 16771778, 18836211]; MGP [PMID 10984371, 16771778, 18369157]; MMP2 [PMID 10984371, 16771778, 22314268]; MMP9 [PMID 10984371, 16771778, 22314268].
CCL2 changes the state of NFKBIA [PMID 11356643]; OCLN [PMID 10984371, 11054866, 16771778]; PCDH19 [PMID 10984371, 16771778, 18469813]; PRL [PMID 6197504, 10984371, 16771778]; PRLR [PMID 6197504, 10984371, 16771778]; PTK2 [PMID 10640419, 10984371, 11054866, 16771778, 29803841]; RYR1 [PMID 10984371, 15381065, 15628869, 16771778]; S100A13 [PMID 10984371, 16766622, 16771778]; S100A2 [PMID 10984371, 16771778, 17239974]; S100A8 [PMID 10984371, 16771778, 17050004]; S100A9 [PMID 10984371, 16771778, 17050004]; SOD1 [PMID 10984371, 16771778]; SUGT1 [PMID 10984371, 16771778, 23184943]; TJP1 [PMID 10984371, 11054866, 16771778]; TNFAIP6 [PMID 10984371, 16768462, 16771778]; TNNC1 [PMID 10984371, 16771778, 18212018]; UMOD [PMID 10984371, 16771778, 35263610]; WNT5A [PMID 10984371, 16771778, 24658506].
CCL2 controls expression of CCN2 [PMID 21367880]; CCR2; CTSB [PMID 32512068]; ICAM1; IL13 [PMID 18514500].
CCL2 controls production of Ca ++ [PMID 16771778].
CCL2 has its expression controlled by ACE2 [PMID 26862037]; AGT; AHR; ALB; ANXA1 [PMID 21777521]; BCL6 [PMID 23737761]; CAV1 [PMID 33469865]; CNR2 [PMID 10218491, 10821843]; CRP; CSF3 [PMID 35798096]; ESR2 [PMID 19059307]; FOXO3 [PMID 33146789]; HMGB1 [PMID 22014880, 35550411]; HMOX1 [PMID 25620054]; HSPA1A [PMID 35550411]; IFNG [PMID 21878375, 29718165, 30768972]; IKBKB; IL17A; IL1A; IL1B [PMID 21878375, 32613381]; IL6 [PMID 18215484]; INS [PMID 28628672, 32613381]; KAT2B [PMID 28053092]; LEP [PMID 11342529]; MIR125A [PMID 33952798].
CCL2 has its expression controlled by MIR137; MIR6515 [PMID 35798096]; MT1A [PMID 18215484]; NLRP10 [PMID 29501574]; NOG [PMID 27188386]; NR3C1 [PMID 15187150]; OSM; PTGER2 [PMID 16784723]; PTGER3 [PMID 16784723]; RAC1 [PMID 14576080]; RELA [PMID 23208443, 24436987, 24513509]; S100B; SIRT6 [PMID 33952798]; SMIM20 [PMID 32017913]; SP1 [PMID 35397443]; TGFB1 [PMID 21693323, 30165855]; TNF [PMID 11336536, 17880982, 21146893, 21878375, 23396138, 30096344 and 1 more].
CCL2 has its state changed by A1CF [PMID 19158351, 23263486]; ABCB1 [PMID 15112361, 17191019, 19158351, 20372086, 20816778, 21371465 and 2 more]; ABCC1 [PMID 10919993, 12485947, 12504668, 15498506, 15561710, 15845416 and 3 more]; ABCC11 [PMID 20718756, 27605418]; ABCC2 [PMID 10359894, 10919993, 15864128, 17618502, 20026096, 20801209 and 6 more]; ABCC4 [PMID 15454390, 19158351, 21483698, 27605418]; ABCG2 [PMID 10919993, 17032904, 18829547, 19232821, 20332504, 21971989 and 1 more]; ACE [PMID 14738173, 21913898]; ADA [PMID 10947063, 19158351]; ADIPOQ [PMID 10614622, 19081562]; ADRB2 [PMID 17369603, 21913898]; AGL [PMID 16600694, 17665966, 19158351, 22036992, 23329836, 24700805 and 1 more]; AGT [PMID 19158351]; AGTR1 [PMID 10359894, 10919993, 17618502, 20026096, 20801209, 21652769 and 4 more]; AHR [PMID 8738555, 16600694, 17665966, 19158351, 22036992, 23329836 and 1 more]; AKR1C3 [PMID 10614622, 16317058, 18303122, 19010312, 19158351, 19442656 and 4 more]; AKR7A2 [PMID 10919993, 18303122, 19158351, 21910479, 22001351, 26766292 and 1 more]; ALB [PMID 11961005, 18303122, 19158351, 25421967, 26766292, 33491125]; ALDH16A1 [PMID 19158351, 21983786]; ALOX5 [PMID 10698703, 18303122, 26766292, 33491125]; ANXA1 [PMID 21777521, 21913898]; AOC3 [PMID 16081681, 18303122, 26766292, 33491125]; APP [PMID 10359894, 10919993, 12192006, 17618502, 18303122, 19158351 and 11 more]; ARF6 [PMID 10931844, 19158351]; ARID5B [PMID 24712521, 27605418].
CCL2 has its state changed by ARSB [PMID 16385517, 29794138]; ATP7A [PMID 18303122, 26766292, 29058724, 33491125]; ATP7B [PMID 10919993, 24368744]; ATXN2 [PMID 19158351, 23263486]; B3GNT4 [PMID 19158351, 23263486]; BAZ1B [PMID 19158351, 23263486]; BCHE [PMID 30080993, 36416909]; BGN [PMID 10919993, 35234341]; BICD1 [PMID 10359894, 10919993, 17618502, 20026096, 20801209, 21652769 and 4 more]; BIN1 [PMID 19158351, 20372086]; BMI1 [PMID 10919993, 21445297]; BMP15 [PMID 10614622, 22366471]; BMP2 [PMID 10614622, 23313114]; C5 [PMID 10947063, 19158351]; CAT [PMID 7491977, 9825118, 10359894, 10899936, 10919993, 11297530 and 21 more]; CCR2 [PMID 26163174]; CD36 [PMID 32219433, 35380827]; CDH13 [PMID 10359894, 10919993, 17618502, 20026096, 20801209, 21652769 and 4 more]; CFTR [PMID 19158351, 20372086]; CGA [PMID 10614622, 19501113, 20378682, 22451503]; CGB3 [PMID 8263139, 10614622, 16317058, 18191855, 19368227, 20130263 and 3 more]; CGB5 [PMID 8263139, 10614622, 16317058, 18191855, 19368227, 20130263 and 3 more]; CGB8 [PMID 8263139, 10614622, 16317058, 18191855, 19368227, 20130263 and 3 more]; COMT [PMID 10614622, 15288375]; CSF2 [PMID 18303122, 26766292, 33491125, 37871686].
CCL2 has its state changed by CTSLP8 [PMID 34510316, 36416909]; CXCL8 [PMID 10919993, 28238931]; CYBA [PMID 10720412, 14871555, 19158351, 20523355]; CYBB [PMID 19158351]; CYP19A1 [PMID 9435150, 10614622, 16024248, 16030167, 16054388, 16569475 and 4 more]; CYP1A1 [PMID 10359894, 10614622, 10919993, 17618502, 18303122, 20026096 and 12 more]; CYP1A2 [PMID 10359894, 10919993, 12814970, 17618502, 18303122, 20026096 and 12 more]; CYP1B1 [PMID 9168260, 15479032, 19666078, 20816778, 24134915, 36416909]; CYP2A6 [PMID 10616189, 36416909]; CYP2B6 [PMID 10359894, 10919993, 17618502, 20026096, 20801209, 21652769 and 4 more]; CYP2C19 [PMID 9714305, 10359894, 10614622, 10919993, 17618502, 20026096 and 7 more]; CYP2C9 [PMID 18303122, 25061110, 26766292, 33491125]; CYP2D6 [PMID 10359894, 10919993, 17618502, 18303122, 20026096, 20801209 and 13 more]; CYP2E1 [PMID 10573527, 10919993, 15051535, 18303122, 20946948, 22302391 and 4 more]; CYP3A4 [PMID 10919993, 18303122, 20946948, 21402134, 22302391, 22465845 and 8 more]; CYP3A5 [PMID 10919993, 20946948, 21402134, 22302391, 22465845, 26302866]; CYP4A11 [PMID 18303122, 25061110, 26766292, 33491125]; DCXR [PMID 18303122, 19158351, 26766292, 28595002, 33491125]; DEK [PMID 10919993, 16600694, 17665966, 19158351, 22036992, 23329836 and 3 more]; DUSP1 [PMID 21911040, 21913898]; EGF [PMID 17805209, 21913898]; EP300 [PMID 19158351, 25440059]; EPO [PMID 10919993, 22013135]; ERCC6 [PMID 19158351, 25440059]; ERN1 [PMID 28973481].
CCL2 has its state changed by ESR1 [PMID 10614622, 16061840, 16600694, 17665966, 18354059, 19158351 and 5 more]; ESRRA [PMID 10614622, 20351196]; F2 [PMID 2125206, 19132727]; FAM66C [PMID 16600694, 17665966, 19158351, 22036992, 23329836, 32613381 and 1 more]; FGF20 [PMID 12360478, 21913898]; FGF21 [PMID 15902306, 16600694, 17665966, 19158351, 22036992, 23329836 and 1 more]; FGF8 [PMID 10614622]; FGF9 [PMID 10614622, 22798350]; FLOT1 [PMID 22300531, 22669515, 36416909]; FLOT2 [PMID 22300531, 22669515, 36416909]; FMR1 [PMID 19158351, 27385396]; FSHB [PMID 8263139, 10614622, 16317058, 17028438, 18535249, 19081562 and 13 more]; G3BP1 [PMID 16600694, 17665966, 19158351, 22036992, 23329836, 32613381 and 2 more]; GCLC [PMID 10919993, 11673643, 12504668, 16599007, 17724089, 18556457 and 3 more]; GCLM [PMID 10919993, 12975258, 17724089, 32715377]; GDF9 [PMID 10614622, 22366471]; GEMIN4 [PMID 10359894, 10919993, 17618502, 20026096, 20801209, 21652769 and 3 more]; GPX1 [PMID 8824885, 18303122, 26766292, 33491125]; GRB14 [PMID 10359894, 10919993, 17618502, 20026096, 20801209, 21652769 and 4 more]; GSK3B [PMID 10919993, 25246272]; GSS [PMID 10919993, 18487201]; GSTA1 [PMID 10919993, 16890185]; GSTM1 [PMID 10919993, 21925487, 25420021]; GSTM2 [PMID 10905636, 21913898]; GSTM3 [PMID 10905636, 21913898].
CCL2 has its state changed by GSTP1 [PMID 10359894, 10919993, 17618502, 20026096, 20801209, 21652769 and 8 more]; GSTT1 [PMID 15935803, 19158351, 23747713, 36416909]; HIF1A [PMID 20042640, 21913898, 28973481]; HLF [PMID 19158351, 23263486]; HMOX1 [PMID 10919993, 15602829, 15821039, 16959961, 18178725, 19158351 and 3 more]; HNF1B [PMID 16600694, 17665966, 19158351, 22036992, 23329836, 32613381 and 1 more]; HNF4G [PMID 19158351, 23263486]; HPGD [PMID 19584167, 21913898]; HRAS [PMID 11313892, 19158351]; HSD17B1 [PMID 10614622, 16054388, 18855374]; HSD17B12 [PMID 10614622, 16166196, 17280614, 17641292]; HSD17B2 [PMID 10614622, 16054388]; HSD17B4 [PMID 10614622, 16054388]; HSD17B7 [PMID 10614622, 16054388]; HTN3 [PMID 18303122, 18975018, 26766292, 33491125]; IAPP [PMID 18303122, 23793354, 26766292, 33491125]; IFNG [PMID 18303122, 21878375, 24518246, 26766292, 32487172, 33491125]; IGF1 [PMID 10614622, 16600694, 17656051, 17665966, 18303122, 19081562 and 13 more]; IGF1R [PMID 19158351, 23263486]; IGF2 [PMID 10614622, 24055520]; IL10 [PMID 7582491, 12548226, 21913898]; IL13 [PMID 18303122, 24518246, 26766292, 33491125]; IL1A [PMID 8218930, 15167967, 21513769, 21913898]; IL1B [PMID 1515551, 7582491, 9266823, 10802230, 10919993, 11229466 and 35 more]; IL1F10 [PMID 10359894, 10919993, 17618502, 20026096, 20801209, 21652769 and 4 more].
CCL2 has its state changed by IL1RN [PMID 10359894, 10919993, 17618502, 20026096, 20801209, 21652769 and 4 more]; IL5 [PMID 19158351]; IL6 [PMID 10359894, 10919993, 17618502, 20026096, 20801209, 21652769 and 5 more]; INHBB [PMID 19158351, 23263486]; INS [PMID 3511099, 7956951, 8725009, 8895337, 9589670, 10919993 and 31 more]; KAT2A [PMID 19158351, 25440059]; KAT2B [PMID 19158351, 25440059]; KCND2 [PMID 16600694, 17665966, 19158351, 22036992, 23329836, 32613381 and 1 more]; KCNQ1 [PMID 10359894, 10919993, 17618502, 20026096, 20801209, 21652769 and 4 more]; KEAP1 [PMID 10919993, 21972102]; KHK [PMID 19158351]; KLF4 [PMID 10919993, 21833590]; LEP [PMID 11342529, 19158351]; LHB [PMID 8263139, 10614622, 16317058, 19394185, 23433069]; LPL [PMID 16600694, 17665966, 19158351, 20628023, 22036992, 23329836 and 1 more]; MAF [PMID 19158351, 23263486]; MIR149 [PMID 10359894, 10919993, 17618502, 20026096, 20801209, 21652769 and 4 more]; MIR23B [PMID 16600694, 17665966, 19158351, 22036992, 23329836, 32613381 and 1 more]; MPO [PMID 1666626, 10919993, 19158351, 20946948, 22302391, 22465845 and 2 more]; MRGPRX2 [PMID 34826398]; MTHFR [PMID 24241962, 27605418]; MYC [PMID 10919993, 12226097]; NAMPT [PMID 10614622, 23315983]; NAT2 [PMID 10359894, 10919993, 16600694, 17618502, 17665966, 19158351 and 10 more]; NFAT5 [PMID 19158351, 23263486].
CCL2 has its state changed by NFE2L2 [PMID 10919993, 11287661, 19608619, 20124447, 22546375, 24211276 and 3 more]; NGB [PMID 19154338, 35065218]; NNMT [PMID 10919993, 31909875]; NOS2 [PMID 21147091, 21913898]; NOS3 [PMID 12489993, 12692005, 16716906, 19011239, 19158351, 19696404]; NOX4 [PMID 19158351, 26535918]; NQO1 [PMID 9343371, 10919993, 15044633, 18303122, 19608619, 21034357 and 2 more]; NR0B2 [PMID 16600694, 17665966, 19158351, 22036992, 22062806, 23329836 and 1 more]; NR1I2 [PMID 16600694, 17665966, 19158351, 22036992, 23329836, 24204015 and 2 more]; NR1I3 [PMID 32428594, 36416909]; NUPR1 [PMID 16600694, 16822955, 17665966, 19158351, 22036992, 23329836 and 1 more]; OTUB1 [PMID 10919993, 35234341]; PARK7 [PMID 10919993, 18331584]; PDGFA [PMID 19201774, 21913898]; PDGFRB [PMID 10919993, 29857117]; PDHA1 [PMID 19158351, 21846590]; PKM [PMID 14673156, 16600694, 17665966, 19158351, 22036992, 22574221 and 3 more]; PLD1 [PMID 17640750, 21913898]; PLD2 [PMID 17640750, 21913898]; PON1 [PMID 10919993, 19158351, 20079818, 23747713]; PON2 [PMID 16185677, 16600694, 17665966, 19158351, 22036992, 23329836 and 1 more]; PON3 [PMID 10919993, 20079818]; POR [PMID 18303122, 19158351, 20561902, 21215309, 25061110, 26766292 and 3 more]; PPARA [PMID 16600694, 17665966, 19158351, 20404010, 22036992, 23329836 and 1 more]; PPARG [PMID 16600694, 17665966, 19158351, 22036992, 23329836, 32613381 and 1 more].
CCL2 has its state changed by PRDX1 [PMID 18303122, 26766292, 33491125]; PRKAA2 [PMID 10359894, 10919993, 17618502, 20026096, 20801209, 21652769 and 4 more]; PRKAG2 [PMID 19158351, 23263486]; PRKCA [PMID 10651808, 19158351]; PRKCB [PMID 10651808, 19158351]; PRKCD [PMID 18303122, 25523949, 26766292, 33491125]; PRL [PMID 2943108, 10614622, 12650681, 16317058]; PRNP [PMID 17112476, 18303122, 26766292, 33491125]; PSEN1 [PMID 10359894, 10919993, 17618502, 20026096, 20801209, 21652769 and 4 more]; PTGES [PMID 17369862, 19428335, 20042640, 21913898]; PTGES2 [PMID 21913898]; PTGS1 [PMID 10231640, 10718109, 14508638, 16894348, 17084486, 19751497 and 1 more]; PTGS2 [PMID 7575673, 8621535, 8662662, 9266823, 9705326, 10231640 and 54 more]; PTMA [PMID 10919993, 19442654]; PTPRD [PMID 10359894, 10919993, 17618502, 20026096, 20801209, 21652769 and 4 more]; RBP4 [PMID 16600694, 17665966, 19158351, 22036992, 23329836, 31228551 and 1 more]; RETN [PMID 14671216, 16600694, 17665966, 19158351, 22036992, 23329836 and 1 more]; RFK [PMID 10919993, 21308351]; RNASEL [PMID 16600694, 17665966, 19158351, 22036992, 23329836, 24651439 and 1 more]; RPS6KB1 [PMID 19158351]; SELENBP1 [PMID 21878375, 26860701, 29255262]; SELENOH [PMID 17389926, 19158351]; SFMBT1 [PMID 19158351, 23263486]; SGK2 [PMID 16600694, 17665966, 19158351, 22036992, 23329836, 24204015 and 1 more]; SIRT1 [PMID 20844277, 21913898, 23257246].
CCL2 has its state changed by SIRT6 [PMID 18303122, 26766292, 33491125, 36356655]; SLC13A2 [PMID 12826022, 27021274]; SLC13A5 [PMID 17665966, 27021274, 30054523, 32634519]; SLC16A1 [PMID 17976262, 19239227, 36416909]; SLC19A1 [PMID 25078587, 27605418]; SLC22A1 [PMID 17191019, 20816778, 21371465, 21967610, 24947867, 31672514]; SLC22A11 [PMID 12388633, 36416909]; SLC22A12 [PMID 14694169, 19158351, 20639259, 21272127, 21449597, 33007874]; SLC22A6 [PMID 11230753, 12388633, 12472777, 16098483, 19158351, 20816778 and 6 more]; SLC22A7 [PMID 12065749, 12388633, 15901346, 27605418, 36416909]; SLC22A8 [PMID 16098483, 27377006, 27605418, 28890383, 35019195]; SLC22A9 [PMID 11230753, 12388633, 21913898, 36416909]; SLC25A14 [PMID 19158351, 20600837]; SLC29A1 [PMID 20185188, 36416909]; SLC2A1 [PMID 16600694, 17665966, 19158351, 21265952, 22036992, 23329836 and 2 more]; SLC2A9 [PMID 18327256, 18327257, 19158351, 22132990]; SLC39A2 [PMID 10919993, 18385089]; SLC39A8 [PMID 18556457, 36416909]; SLC45A4 [PMID 18303122, 26766292, 29058724, 33491125]; SLC46A1 [PMID 21879757, 27605418]; SLC5A1 [PMID 16600694, 17665966, 19158351, 22036992, 23329836, 23927891 and 1 more]; SLC7A11 [PMID 10919993, 35234341]; SLC8A1 [PMID 10329968, 24840272]; SLCO1A2 [PMID 16702441, 17191019, 20816778, 21371465, 21967610, 24947867 and 2 more]; SLCO1B1 [PMID 10359894, 10919993, 16479312, 17191019, 17618502, 20026096 and 15 more].
CCL2 has its state changed by SLCO1B3 [PMID 10359894, 10919993, 17191019, 17618502, 20026096, 20801209 and 10 more]; SLCO2A1 [PMID 17191019, 20816778, 21371465, 21967610, 24947867, 31672514]; SLCO2B1 [PMID 17191019, 20816778, 21371465, 21967610, 24947867, 31672514]; SLCO5A1 [PMID 17191019, 20816778, 21371465, 21967610, 24947867, 31672514]; SNCA [PMID 10919993, 18303122, 26766292, 27026137, 27424009, 33491125]; SOD1 [PMID 8824885, 11756504, 12489993, 15364863, 15829915, 16008523 and 7 more]; SOD2 [PMID 10359894, 10464329, 10919993, 11283936, 11297530, 12489993 and 30 more]; SORD [PMID 19158351, 32367058]; SP1 [PMID 18556457, 36416909]; STC1 [PMID 19158351, 23263486]; SULT1E1 [PMID 10614622]; TAB2 [PMID 10359894, 10919993, 17618502, 20026096, 20801209, 21652769 and 3 more]; TBC1D1 [PMID 18931681, 32613381]; TGFB1 [PMID 10614622, 10919993, 11260395, 14732287, 18635743, 34769192]; TMEM171 [PMID 19158351, 23263486]; TNF [PMID 1515551, 1993070, 7534305, 7956951, 9374527, 9535218 and 35 more]; TP53 [PMID 10919993, 12967322]; TRIM46 [PMID 19158351, 23263486]; TRPV1 [PMID 10359894, 10919993, 17618502, 20026096, 20801209, 21652769 and 4 more]; TYR [PMID 10919993, 20685355]; UBE2E2 [PMID 10359894, 10919993, 17618502, 20026096, 20801209, 21652769 and 4 more]; UBE2Q2 [PMID 19158351, 23263486]; UCP2 [PMID 19158351, 25440059]; UOX [PMID 16313266, 19158351]; VEGFA [PMID 18303122, 19158351, 21681689, 21913898, 23263486, 26766292 and 2 more].
CCL2 has its state changed by VPS26A [PMID 10359894, 10919993, 17618502, 20026096, 20801209, 21652769 and 4 more]; XBP1 [PMID 28973481]; XDH [PMID 9091892, 19158351, 19555678, 22036979]; XPC [PMID 10359894, 10919993, 17618502, 20026096, 20801209, 21652769 and 4 more]; YWHAZ [PMID 16600694, 17665966, 19158351, 22036992, 23329836, 32613381 and 2 more].
CCL2 is affected by (+)-catechin [PMID 17103373]; (-)-anisomycin [PMID 20116850]; (-)-demecolcine [PMID 23649840]; (-)-epigallocatechin 3-gallate [PMID 20816778, 22079256]; (1->3)-beta-D-glucan [PMID 9973430, 15196211, 19641140]; (24S)-24-hydroxycholesterol [PMID 24802026]; 1,1,1-Trichloro-2-(o-chlorophenyl)-2-(p-chlorophenyl)ethane [PMID 18204070]; 1,2,3,4,6-pentakis-O-galloyl-beta-D-glucose [PMID 16253226]; 1,3-benzothiazole-2-thiol [PMID 20713136]; 1,4-benzoquinone [PMID 17572062]; 1,4-naphthoquinone [PMID 23333790]; 1,4-phenylenediamine [PMID 22245253, 34826398]; 1-chloro-2,4-dinitrobenzene [PMID 15585374, 17374397, 19647056, 20488241, 20713136, 21404309 and 2 more]; 14-Deoxy-11,12-didehydroandrographolide [PMID 27089844]; 15-deoxy-delta(12,14)-prostaglandin J2 [PMID 15187150]; 17beta-estradiol [PMID 10614622, 14699072, 15598610, 17006379, 23397585, 30165855 and 3 more]; 17beta-hydroxy-5alpha-androstan-3-one [PMID 16317058]; 2,2',4,4'-Tetrabromodiphenyl ether [PMID 23146750]; 2,2',5,5'-tetrachlorobiphenyl [PMID 36804509]; 2,3,7,8-tetrachlorodibenzodioxine [PMID 15591033, 16054899, 17320037, 18606429, 19265715, 19372248 and 18 more]; 2-(2-amino-3-methoxyphenyl)chromen-4-one [PMID 10919993, 12016129, 19132243, 20712904, 22915474, 26862037]; 2-tert-butylhydroquinone [PMID 35724838]; 22-Hydroxycholesterol [PMID 19426978, 21268089]; 24,25-Dihydroxyvitamin D [PMID 18379402]; 27-Hydroxycholesterol [PMID 24802026].